AFG3L1P (Homo sapiens): relations recorded in Comparative Toxicogenomics Database
Pathway Commons computed the links between genes from records about chemicals. Many just mean that two genes share a chemical or a treatment in the cited papers.

AFG3L1P has its expression controlled by INS [PMID 28628672].
AFG3L1P is affected by 2,2',5,5'-tetrachlorobiphenyl [PMID 36804509]; 3-isobutyl-1-methyl-7H-xanthine [PMID 28628672]; 4,4'-sulfonyldiphenol [PMID 28628672]; CGP 52608 [PMID 28238834]; N,N-diethyl-m-toluamide [PMID 28991164]; aflatoxin B1 [PMID 27153756, 30157460]; atrazine [PMID 22378314]; benzo[e]pyrene [PMID 30157460]; bisphenol A [PMID 31601247]; bisphenol F [PMID 28628672]; butanal [PMID 26079696]; copper(II) sulfate [PMID 19549813]; dexamethasone [PMID 28628672]; fipronil [PMID 28991164]; fonofos [PMID 22847954]; formaldehyde [PMID 20655997]; fulvestrant [PMID 31601247]; indometacin [PMID 28628672]; lithium chloride [PMID 23527032]; menadione [PMID 20044591]; methapyrilene [PMID 30157460]; parathion [PMID 22847954]; quercetin [PMID 21632981]; sodium arsenite [PMID 29301061]; terbufos [PMID 22847954].
AFG3L1P is affected by thapsigargin [PMID 22378314]; valproic acid [PMID 23179753, 25979313, 29154799].
AFG3L1P is in a complex with RORA.